Compound: dTDP-D-mycarose
KEGG compound C12444

Properties
Formula: C17H28N2O14P2
Exact mass: 546.1016
Mol weight: 546.36

Reactions
Premithramycin A2' + dTDP-D-mycarose <=> Premithramycin A3' + dTDP (R06718)

Cross-references
PubChem: 582834
ChEBI: 32337
NIKKAJI: J2.783.608I
